Pathway figure: Inhibitory pathways in innate cells utilizing ITIM or “inhibitory” ITAM signaling pathways
Paper: Src-family and Syk Kinases in Activating and Inhibitory Pathways in Innate Immune Cells: Signaling Cross Talk. Clifford A. Lowell. Cold Spring Harb Perspect Biol. 2011 Mar;3(3):a002352. PMC3039931, Figure 3
Automatic matches of the figure's words to Homo sapiens gene names (unchecked): SIRPA, SYK, RHO, NASP, TEC

Caption: Inhibitory pathways in innate cells utilizing ITIM or “inhibitory” ITAM signaling pathways. Shown to the left are classical inhibitory receptors that contain ITIM binding sequences within their cytoplasmic tails. Like activating receptors, the inhibitory receptors can be both immunoglobulin superfamily proteins or C-type lectin receptors. For a more exhaustive list of inhibitory receptors in innate cells, see Munitz (). Inhibitory receptors are often engaged simultaneously with activating receptors, though they recognize distinct sets of ligands, during innate immune recognition of complex pathogens such as bacteria and yeast. The ITIM domains on these proteins are then phosphorylated by SFKs, which results in the recruitment of tyrosine or lipid phosphatase (Shp1/2 or Ship, respectively), which in turn dampen signaling by dephosphorylation of a number of substrates (the ITAMs themselves or downstream substrates in the MAPK, Ca2+, or Rho/WASP pathways). Ship works directly to convert PIP3 back to PIP2 and hence opposes PI3-kinase function (). Not shown are inhibitory DOK proteins, which are cytoplasmic adapter proteins that also recruit RasGAP and Ship to down-regulate signaling responses (see ). This inhibitory receptor pathway also functions to down-modulate other signaling responses besides just ITAM/immunoreceptor pathways, in particular G-protein-coupled pathways and TLR responses (; ). To the right are shown examples of inhibitory receptors that function through “inhibitory” ITAM signaling. This pathway is believed to be engaged following low avidity interactions of these receptors with various ligands, which results in only weak phosphorylation of associated ITAM adapters (shown as the ∼P on FcRγ and DAP12). The partial phosphorylation of the ITAMs leads to Shp-1/2 recruitment instead of Syk recruitment, hence engaging an inhibitory response analogous to an ITIM pathway (see ; ). This more novel mechanism of signal inhibition has mainly been revealed by studies of innate cells lacking DAP12 or FcRγ. Like the classical ITIM pathway, the low avidity inhibitory ITAM pathway also regulates TLR responses (). However, when these receptors are engaged by more high avidity ligands, they can induce activating signaling responses.
